EC 1.14.11.27: [histone H3]-dimethyl-L-lysine36 demethylase (BRENDA) (part 2 of 2)

Expression:
- down-regulated (knockdown of Jhdm1b in primary mouse embryonic fibroblasts inhibits cell proliferation and induces cellular senescence in a pRb and p53 pathway-dependent manner. The effect of Jhdm1b on cell proliferation and cellular senescence is mediated through de-repression of p15Ink4b as loss of p15Ink4b function rescues cell proliferation defects in Jhdm1b knockdown cells); Mus musculus [He 2008]
- up-regulated (mRNA and protein levels of Jmjd2a are significantly increased in the neurons of mouse undergoing neuropathic pain); Mus musculus [Zhou 2017]

Localisation:
- the isozyme is not associated with chromatin during mitosis; Homo sapiens [Kupershmit 2014]
- chromatin (isozyme KDM4C is associated with chromatin during mitosis, residue R919 on the proximal Tudor domains of KDM4C is critical for its association with chromatin during mitosis. KDM4C protein is localized to mitotic chromatin from prometaphase to telophase); Homo sapiens [Kupershmit 2014]
- nucleus; Homo sapiens, Mus musculus [Tsukada 2006, He 2011, Ishimura 2012, Hillringhaus 2011, Fnu 2011, Polytarchou 2008]

Source tissue:
- the mRNA expression of porcine JHDM1A is significantly higher in the middle at 65 days and later at 90 days period's embryo skeletal muscle than that of 33 days, and showed a ubiquitously expression but with the highest abundance in kidney, lung and liver of an adult pig; Sus scrofa [Peng 2011]
- breast cancer cell; Homo sapiens [Kupershmit 2014]
- BxPC-3 cell; Homo sapiens [Ding 2020]
- C2C12 cell; Homo sapiens [Kwon 2021]
- embryo; Mus musculus [Ishimura 2012]
- embryonic fibroblast; Mus musculus [Ishimura 2012]
- esophageal squamous cell carcinoma cell; Homo sapiens [Kupershmit 2014]
- fibroblast (MEF); Mus musculus [Polytarchou 2008]
- fibroblast (embryonic); Mus musculus [He 2008]
- gastric cancer cell line; Homo sapiens [Kupershmit 2014]
- HeLa cell; Homo sapiens [Tsukada 2006]
- Hep-G2 cell; Homo sapiens [Pan 2012]
- hepatocyte primary; Mus musculus [Pan 2012]
- HPC-Y5 cell; Homo sapiens [Ding 2020]
- HT-1080 cell; Homo sapiens [Fnu 2011]
- kidney; Sus scrofa [Peng 2011]
- leukemia cell (high expression level of KDM2b/JHDM1b); Homo sapiens [He 2011]
- liver; Sus scrofa, Mus musculus [Peng 2011, Pan 2012]
- lung; Sus scrofa [Peng 2011]
- lymphoma cell; Rattus norvegicus [Pfau 2008]
- medulloblastoma cell; Homo sapiens [Kupershmit 2014]
- MiaPaCa-2 cell; Homo sapiens [Ding 2020]
- PANC-1 cell; Homo sapiens [Ding 2020]
- skeletal muscle; Sus scrofa, Homo sapiens [Peng 2011, Kwon 2021]

Post-translational modification:
- phosphoprotein (phosphorylation at Ser44 is required for cold stress response); Saccharomyces cerevisiae [Separovich 2022]

Variants:
- Kdm2b/Jhmd1b is required for Hoxa9/Meis1-induced leukemic transformation in vitro; Homo sapiens [He 2011]
- Ndy1 knockdown by siRNA in fibroblasts. Significant reduction in K36-dimethylated histone H3 associated with the promoters of Nqo1 and Prdx4 genes in cells engineered to overexpress Ndy1 but not its CXXC deletion mutant. Trimethylation of histone H3 at K4 is also reduced in the promoter regions of both genes, though in a spatially restricted manner that spared the region near the transcription start site. But the effect of Ndy1 on histone H3K4 trimethylation is weak; Mus musculus [Polytarchou 2008]
- enzyme engineering and swapping of the C-terminus region containing the distal Tudor domain between isozymes KDM4C and KDM4A. Chimera5, which encodes the first 934 amino acids of KDM4C fused with the last 129 amino acid containing the distal Tudor domain of KDM4A, is excluded from mitotic chromatin. On the other hand, chimera6 that encodes the first 954 amino acids of KDM4A fused to 101 amino acids of KDM4C, which includes its distal Tudor domain, remains excluded from chromatin. The C-terminus of KDM4C containing the distal Tudor domain is essential but not sufficient for its mitotic chromatin localization; Homo sapiens [Kupershmit 2014]
- enzyme engineering and swapping of the C-terminus region containing the distal Tudor domain between isozymes KDM4C and KDM4A. Chimera5, which encodes the first 934 amino acids of KDM4C fused with the last 129 amino acid containing the distal Tudor domain of KDM4A, is excluded from mitotic chromatin. On the other hand, chimera6 that encodes the first 954 amino acids of KDM4A fused to 101 amino acids of KDM4C, which includes its distal Tudor domain, remains excluded from chromatin. The C-terminus of KDM4C containing the distal Tudor domain is essential but not sufficient for its mitotic chromatin localization. EGFP-KDM4CRDTF/DNLY mutant is excluded from mitotic chromatin. For isozyme knockout, U2OS cells are transfected with KDM4B-C siRNA sequences; Homo sapiens [Kupershmit 2014]
- expression of histone demthylase Ndy1 in mouse embryo fibroblast results in immortalization in absence of replicative senescence via a JmjC domain-dependent process that targets the Rb and p53 pathways. Knockdown of endogenous Ndy1 or expression of JmjC domain mutants of Ndy1 promote senescence, suggesting that Ndy1 is a physiological inhibitor of senescence in dividing cells and that inhibition of senescence depends on histone H3 demethylation; Rattus norvegicus [Pfau 2008]
- generation of Jmjd5-deficient mice; Mus musculus [Ishimura 2012]
- generation of a jhd1DELTA deletion mutant, phenotype overview; Saccharomyces cerevisiae [Ryu 2014]
- histone methyl-lysine marks display dynamic changes during the parasite asexual erythrocytic cycle, suggesting that they constitute an important epigenetic mechanism of gene regulation in malaria parasites; Plasmodium falciparum [Cui 2008]
- overexpression results in moderate decrease in dimethyl-histone 3 L-lysine 36 and a slight decrease in trimethyl-histone 3 L-lysine 36 along with unaltered methyl-histone 3 L-lysine 36 levels. Deletion of the N-terminal PHD domain leads to about 50% decrease in activity. Deletion of C-terminal 125, 193, or 244 amino acids results in more than 90% loss of activity; Saccharomyces cerevisiae [Fang 2007]
- H188A (inactive); Homo sapiens [Zhou 2017]
- H211A (inactive mutant); Mus musculus [He 2008]
- H212A (mutation completely abolishes the enzymatic activity); Homo sapiens [Tsukada 2006]
- H212A inactive mutant; Mus musculus [Pan 2012]
- H305A (more than 90% loss of activity); Saccharomyces cerevisiae [Fang 2007]
- H305A (mutation completely abolishes the enzymatic activity); Saccharomyces cerevisiae [Tsukada 2006]
- H319A (a catalytically inactive mutant); Mus musculus [Ishimura 2012]
- Jhdm1a knockdown or scramble adenoviruses are transduced into the liver of wild-type male C57BL/6J mice; Mus musculus [Pan 2012]
- R919D (site-directed mutagenesis, the mutant is not associated with mitotic chromatin in contrast to the wild-type enzyme); Homo sapiens [Kupershmit 2014]
- S198M (site-directed mutagenesis, a KDM4C demethylase dead mutant); Homo sapiens [Kupershmit 2014]
- shRNA knockdown of Jhdm1a in Hep-G2 cells elevating gluconeogenic gene expression; Homo sapiens [Pan 2012]
- T302A (more than 90% loss of activity); Saccharomyces cerevisiae [Fang 2007]
- Y315A (more than 90% loss of activity); Saccharomyces cerevisiae [Fang 2007]

Subunits:
- enzyme domain structure includign JmjN, JmjC, PHD and Tudor domains, overview; Homo sapiens [Kupershmit 2014]
- enzyme domain structure including JmjN and JmjC domains, isozyme KDM4D lacks the PHD and Tudor domains, overview; Homo sapiens [Kupershmit 2014]
- enzyme domain structure including JmjN, JmjC, PHD and Tudor domains, overview; Homo sapiens [Kupershmit 2014]
- oligomer (x * 56500, calculated); Saccharomyces cerevisiae [Fang 2007]

Molecular weight:
- 250000 Da (gel filtration); Saccharomyces cerevisiae [Fang 2007]
- 56500 Da (x * 56500, calculated); Saccharomyces cerevisiae [Fang 2007]

Crystal structure:
- purified recombinant KDM4C, sitting drop vapor diffusion method, mixing of 7 mg/ml protein with 2 mM N-oxalylglycine with well solution, containing 25% v/v PEG 3350, 0.2 M sodium nitrate, 0.1 M Bis tris propane, pH 6.5, 5% v/v ethylene glycol, 0.01 M NiCl2, in a 2:1 ratio, 4°C, X-ray diffraction structure determination and analysis at 2.55 A resolution; Homo sapiens [Hillringhaus 2011]

Cloning:
- DNA and amino acid sequence determination and analysis, chromosomal location and association analysis , the porcine JHDM1A gene encodes 1,162 amino acids and contains JmjC, F-box, and CXXC zinc-finger domains, which coding sequence and deduced protein shares 91 and 99% similarity with human JHDM1A, respectively; Sus scrofa [Peng 2011]
- ectopic expression of either wild-type Jhdm1a or H212A point mutant in the liver of diabetic ob/ob mice; Mus musculus [Pan 2012]
- ectopic expression of Jhdm1a in HeLa and wild-type and enzyme-deficient Hep-G2 cells via lentivirus transfection; Homo sapiens [Pan 2012]
- expression analysis by quantitative reverse transcriptase PCR, overexpression of wild-type Jhdm1b in HeLa and HEK293 cells; Mus musculus [He 2008]
- expression in mouse embryo fibroblast; Rattus norvegicus [Pfau 2008]
- expression of Flag-tagged protein; Saccharomyces cerevisiae [Fang 2007]
- expression of N-terminally His-tagged KDM4A in Escherichia coli; Homo sapiens [Hillringhaus 2011]
- expression of N-terminally His-tagged KDM4B in Escherichia coli; Homo sapiens [Hillringhaus 2011]
- expression of N-terminally His-tagged KDM4C in Escherichia coli; Homo sapiens [Hillringhaus 2011]
- gene Jmjd5, FLAG-His6 tagged mutant H319A is cloned into the pDON-5 Neo plasmid to produce retroviruses, shRNA-expressing retroviruses are used for silencing of the enzyme, expression of C-terminally His-tagged JMJD5 in Escherichia coli, quantitative reverse transcription PCR expression analysis; Mus musculus [Ishimura 2012]
- gene KDM4A, recombinant expression of EGFP-tagged full-length and truncated enzymes versions; Homo sapiens [Kupershmit 2014]
- gene KDM4B, recombinant isozyme expression in U2OS-TetON stable cell line that conditionally expresses the fusion protein EGFP-KDM4B; Homo sapiens [Kupershmit 2014]
- gene KDM4C, recombinant isozyme expression in U2OS-TetON stable cell line that conditionally expresses the fusion protein EGFP-KDM4C, recombinant expression of EGFP-tagged full-length and truncated, andmutant enzymes versions; Homo sapiens [Kupershmit 2014]
- gene KDM4D is Y chromosome encoded and a truncated enzyme variant compared to KDM4A-C; Homo sapiens [Kupershmit 2014]
- gene MAL8P1.111, located on chromosome 8, DNA and amino acid sequence determination and analysis, detailed phylogenetic analysis, overview; Plasmodium falciparum [Cui 2008]
- gene PFF1440w, located on chromosome 6, DNA and amino acid sequence determination and analysis, detailed phylogenetic analysis, overview; Plasmodium falciparum [Cui 2008]
- recombinant Ndy1 overexpression in mouse embryonic fibroblasts, quantitative real-time reverse transcriptase PCR expression analysis; Mus musculus [Polytarchou 2008]

Purification:
- recombinant enzyme purified from baculovirus-infected Sf9 cells; Homo sapiens [Tsukada 2006]
- recombinant N-terminally His-tagged KDM4A from Escherichia coli by nickel affinity chromatography; Homo sapiens [Hillringhaus 2011]
- recombinant N-terminally His-tagged KDM4B from Escherichia coli by nickel affinity chromatography; Homo sapiens [Hillringhaus 2011]
- recombinant N-terminally His-tagged KDM4C from Escherichia coli by nickel affinity chromatography; Homo sapiens [Hillringhaus 2011]

Application:
- medicine (JMJD2A overexpression increases the mRNA and protein level of brain-derived neurotrophic factor Bdnf, a protein critically involved in neuropathic pain. JMJD2A binds to the promoter of Bdnf and demethylates H3K9me3 and H3K36me3 at the Bdnf promoter to promote the expression of Bdnf); Homo sapiens [Zhou 2017]
- medicine (JMJD2A responds to neuropathic pain and participates in the maintenance of neuropathic pain. The mRNA and protein levels of Jmjd2a are significantly increased in the neurons of mouse undergoing neuropathic pain. Jmjd2a responds to 5-hydroxytryptamine and promotes the expression of the brain-derived neurotrophic factor (Bdnf), a protein critically involved in neuropathic pain. JMJD2A binds to the promoter of Bdnf and demethylates H3K9me3 and H3K36me3 at the Bdnf promoter to promote the expression of Bdnf. JMJD2A promotes the expression of Bdnf during neuropathic pain and neuron-specific knockout of Jmjd2a blocks the hypersensitivity of mice undergoing chronic neuropathic pain); Mus musculus [Zhou 2017]
- medicine (JmjC domain histone H3K36me2/me1 demethylase KDM2B is highly expressed in glioblastoma surgical specimens compared to normal brain. Targeting KDM2B function genetically or pharmacologically impairs the survival of patient-derived primary glioblastoma cells through the induction of DNA damage and apoptosis and sensitizes them to chemotherapy. KDM2B loss decreases the cancer stem-like cells pool, which is potentiated by coadministration of chemotherapy); Homo sapiens [Staberg 2018]
- medicine (fisetin induces DNA damage via critical transcription factor RFXAP/KDM4A-dependent histone H3K36 demethylation, thus causing inhibition of proliferation in pancreatic adenocarcinoma (PDAC). Fisetin inhibits cell proliferation and induces DNA damage and S-phase arrest in PDAC. Expression of RFXAP and other DNA-damage response genes is upregulated by fisetin. RFXAP expression is relatively low in PDAC and correlates with tumor stage and poor prognosis. Fisetin enhances the effect of chemotherapy on pancreatic cancer cells); Homo sapiens [Ding 2020]

Names used:
- JHDM1A is a member of the JHDM (JmjC-domain-containing histone demethylase) family; Sus scrofa [Peng 2011]
- see also EC 1.14.11.67; Mus musculus [Polytarchou 2008]
- the enzyme belongs to large family of Jumonji C (JmjC)-domain-containing histone lysine demethylases, JHDMs; Plasmodium falciparum [Cui 2008]
- [histone-H3]-lysine-36 demethylase 1; Drosophila melanogaster [Lagarou 2008]
- dKDM2; Drosophila melanogaster [Lagarou 2008]
- dKDM4A; Drosophila melanogaster [Lan 2009]
- dRAF; Drosophila melanogaster [Lagarou 2008]
- GASC1; Homo sapiens [Kupershmit 2014]
- H3-K36 demethylase; Homo sapiens, Saccharomyces cerevisiae [Tsukada 2006]
- H3-K36-specific demethylase; Homo sapiens [Tsukada 2006]
- H3K36 demethylase; Mus musculus, Homo sapiens [He 2008, Hillringhaus 2011, Pan 2012]
- H3K36me2 demethylase; Homo sapiens [Fnu 2011]
- H3K36me2 histone demethylase; Mus musculus [Ishimura 2012]
- H3K36me2-specific demethylase; Mus musculus, Homo sapiens [He 2008, He 2011]
- histone H3 lysine 36 demethylase; Mus musculus, Homo sapiens [Pan 2012]
- histone H3 lysine 36 dimethylspecific demethylase; Homo sapiens [He 2011]
- histone-lysine(H3-K36) demethylase; Homo sapiens [Tsukada 2006]
- Jhd1; Saccharomyces cerevisiae [Fang 2007, Ryu 2014, Separovich 2022]
- JHDM1A; Homo sapiens, Mus musculus, Sus scrofa [Tsukada 2006, He 2008, Peng 2011, Pan 2012, Fnu 2011]
- Jhdm1b/Kdm2b; Mus musculus [He 2008]
- JmjC domain histone demethylase; Mus musculus [Polytarchou 2008]
- JmjC domain-containing histone demethylase 1; Homo sapiens, Saccharomyces cerevisiae [Tsukada 2006, Fang 2007]
- JmjC domain-containing histone demethylase 1A; Homo sapiens [Tsukada 2006]
- JmjC domain-containing histone demethylation protein 1; Saccharomyces cerevisiae [Separovich 2022]
- JMJD2; Homo sapiens [Hillringhaus 2011]
- JMJD2A; Plasmodium falciparum, Homo sapiens, Mus musculus [Cui 2008, Zhou 2017]
- JMJD5; Mus musculus, Homo sapiens [Ishimura 2012, Liu 2017]
- JMJD7; Homo sapiens [Liu 2017]
- Kdm2a; Mus musculus [Turberfield 2019]
- KDM2B; Homo sapiens, Mus musculus [Staberg 2018, Turberfield 2019]
- KDM2b/JHDM1b; Homo sapiens [He 2011]
- KDM4; Homo sapiens, Saccharomyces cerevisiae [Hillringhaus 2011, Ryu 2014]
- KDM4A; Homo sapiens, Mus musculus [Kupershmit 2014, Ding 2020, Zhou 2017]
- KDM4B; Homo sapiens [Kupershmit 2014]
- Kdm4c; Homo sapiens [Kupershmit 2014]
- KDM4D; Homo sapiens [Kupershmit 2014]
- KDM8; Mus musculus [Ishimura 2012]
- lysine demethylase; Homo sapiens [Kupershmit 2014]
- Ndy1; Mus musculus [Polytarchou 2008]
- PfJmjC1; Plasmodium falciparum [Cui 2008]
- PfSET1; Plasmodium falciparum [Cui 2008]
- scJHDM1; Saccharomyces cerevisiae [Tsukada 2006]
- SET1; Plasmodium falciparum [Cui 2008]

References:
[Tsukada 2006] Tsukada, Y.; Fang, J.; Erdjument-Bromage, H.; Warren, M.E.; Borchers, C.H.; Tempst, P.; Zhang, Y. Histone demethylation by a family of JmjC domain-containing proteins (2006), Nature, 439, 811-816.
[Fang 2007] Fang, J.; Hogan, G.J.; Liang, G.; Lieb, J.D.; Zhang, Y. The Saccharomyces cerevisiae histone demethylase Jhd1 fine-tunes the distribution of H3K36me2 (2007), Mol. Cell. Biol., 27, 5055-5065.
[Pfau 2008] Pfau, R.; Tzatsos, A.; Kampranis, S.C.; Serebrennikova, O.B.; Bear, S.E.; Tsichlis, P.N. Members of a family of JmjC domain-containing oncoproteins immortalize embryonic fibroblasts via a JmjC domain-dependent process (2008), Proc. Natl. Acad. Sci. USA, 105, 1907-1912.
[Lagarou 2008] Lagarou, A.; Mohd-Sarip, A.; Moshkin, Y.; Chalkley, G.; Bezstarosti, K.; Demmers, J.; Verrijzer, C. dKDM2 couples histone H2A ubiquitylation to histone H3 demethylation during Polycomb group silencing (2008), Genes Dev., 22, 2799-2810.
[Cui 2008] Cui, L.; Fan, Q.; Cui, L.; Miao, J. Histone lysine methyltransferases and demethylases in Plasmodium falciparum (2008), Int. J. Parasitol., 38, 1083-1097.
[He 2008] He, J.; Kallin, E.M.; Tsukada, Y.; Zhang, Y. The H3K36 demethylase Jhdm1b/Kdm2b regulates cell proliferation and senescence through p15(Ink4b) (2008), Nat. Struct. Mol. Biol., 15, 1169-1175.
[Lan 2009] Lan, F.; Shi, Y. Epigenetic regulation: methylation of histone and non-histone proteins (2009), Sci. China C Life Sci., 52, 311-322.
[Peng 2011] Peng, Y.B.; Fan, B.; Han, X.L.; Xu, X.W.; Rothschild, M.F.; Yerle, M.; Liu, B. Molecular characterization of the porcine JHDM1A gene associated with average daily gain: evaluation its role in skeletal muscle development and growth (2011), Mol. Biol. Rep., 38, 4697-4704.
[He 2011] He, J.; Nguyen, A.T.; Zhang, Y. KDM2b/JHDM1b, an H3K36me2-specific demethylase, is required for initiation and maintenance of acute myeloid leukemia (2011), Blood, 117, 3869-3880.
[Ishimura 2012] Ishimura, A.; Minehata, K.; Terashima, M.; Kondoh, G.; Hara, T.; Suzuki, T. Jmjd5, an H3K36me2 histone demethylase, modulates embryonic cell proliferation through the regulation of Cdkn1a expression (2012), Development, 139, 749-759.
[Hillringhaus 2011] Hillringhaus, L.; Yue, W.W.; Rose, N.R.; Ng, S.S.; Gileadi, C.; Loenarz, C.; Bello, S.H.; Bray, J.E.; Schofield, C.J.; Oppermann, U. Structural and evolutionary basis for the dual substrate selectivity of human KDM4 histone demethylase family (2011), J. Biol. Chem., 286, 41616-41625.
[Pan 2012] Pan, D.; Mao, C.; Zou, T.; Yao, A.Y.; Cooper, M.P.; Boyartchuk, V.; Wang, Y.X. The histone demethylase Jhdm1a regulates hepatic gluconeogenesis (2012), PLoS Genet., 8, e1002761.
[Fnu 2011] Fnu, S.; Williamson, E.; De Haro, L.; Brenneman, M.; Wray, J.; Shaheen, M.; Radhakrishnan, K.; Lee, S.; Nickoloff, J.; Hromas, R. Methylation of histone H3 lysine 36 enhances DNA repair by nonhomologous end-joining (2011), Proc. Natl. Acad. Sci. USA, 108, 540-545.
[Ryu 2014] Ryu, H.; Ahn, S. Yeast histone H3 lysine 4 demethylase Jhd2 regulates mitotic ribosomal DNA condensation (2014), BMC Biol., 12, 75 .
[Kupershmit 2014] Kupershmit, I.; Khoury-Haddad, H.; Awwad, S.W.; Guttmann-Raviv, N.; Ayoub, N. KDM4C (GASC1) lysine demethylase is associated with mitotic chromatin and regulates chromosome segregation during mitosis (2014), Nucleic Acids Res., 42, 6168-6182 .
[Liu 2017] Liu, H.; Wang, C.; Lee, S.; Deng, Y.; Wither, M.; Oh, S.; Ning, F.; Dege, C.; Zhang, Q.; Liu, X.; Johnson, A.M.; Zang, J.; Chen, Z.; Janknecht, R.; Hansen, K.; Marrack, P.; Li, C.Y.; Kappler, J.W.; Hagman, J.; Zhang, G. Clipping of arginine-methylated histone tails by JMJD5 and JMJD7 (2017), Proc. Natl. Acad. Sci. USA, 114, E7717-E7726 .
[Polytarchou 2008] Polytarchou, C.; Pfau, R.; Hatziapostolou, M.; Tsichlis, P. The JmjC domain histone demethylase Ndy1 regulates redox homeostasis and protects cells from oxidative stress (2008), Mol. Cell. Biol., 28, 7451-7464 .
[Ding 2020] Ding, G.; Xu, X.; Li, D.; Chen, Y.; Wang, W.; Ping, D.; Jia, S.; Cao, L. Fisetin inhibits proliferation of pancreatic adenocarcinoma by inducing DNA damage via RFXAP/KDM4A-dependent histone H3K36 demethylation (2020), Cell Death Dis., 11, 893 .
[Zhou 2017] Zhou, J.; Wang, F.; Xu, C.; Zhou, Z.; Zhang, W. The histone demethylase JMJD2A regulates the expression of BDNF and mediates neuropathic pain in mice (2017), Exp. Cell Res., 361, 155-162 .
[Kwon 2021] Kwon, D.H.; Kang, J.Y.; Joung, H.; Kim, J.Y.; Jeong, A.; Min, H.K.; Shin, S.; Lee, Y.G.; Kim, Y.K.; Seo, S.B.; Kook, H. SRF is a nonhistone methylation target of KDM2B and SET7 in the regulation of skeletal muscle differentiation (2021), Exp. Mol. Med., 53, 250-263 .
[Separovich 2022] Separovich, R.J.; Wong, M.W.M.; Bartolec, T.K.; Hamey, J.J.; Wilkins, M.R. Site-specific phosphorylation of histone H3K36 methyltransferase Set2p and demethylase Jhd1p is required for stress responses in Saccharomyces cerevisiae (2022), J. Mol. Biol., 434, 167500 .
[Staberg 2018] Staberg, M.; Rasmussen, R.D.; Michaelsen, S.R.; Pedersen, H.; Jensen, K.E.; Villingshoj, M.; Skjoth-Rasmussen, J.; Brennum, J.; Vitting-Seerup, K.; Poulsen, H.S.; Hamerlik, P. Targeting glioma stem-like cell survival and chemoresistance through inhibition of lysine-specific histone demethylase KDM2B (2018), Mol. Oncol., 12, 406-420 .
[Turberfield 2019] Turberfield, A.H.; Kondo, T.; Nakayama, M.; Koseki, Y.; King, H.W.; Koseki, H.; Klose, R.J. KDM2 proteins constrain transcription from CpG island gene promoters independently of their histone demethylase activity (2019), Nucleic Acids Res., 47, 9005-9023 .